Class: catalytic receptor

Ligands:
- Endogenous: activin A [INHBA] (agonist; human)
- Endogenous: activin AB [INHBA|INHBB] (agonist; human)
- Endogenous: activin B [INHBB] (agonist; human)
- Endogenous: inhibin A [INHA|INHBA] (agonist; human)

Rank order of potency: Smad2, Smad3 (Human)

Target: Activin receptors
Family: RSTK functional heteromers
Subunits: activin A receptor type 1B|activin A receptor type 1C|activin A receptor type 2A|activin A receptor type 2B